R4 family
Organism: Homo sapiens
Source: scConnect, family

Members (10):
1. RGS1, RGS13, RGS16, RGS18, RGS2, RGS21, RGS3, RGS4, RGS5, RGS8